Atp5l: innate immunity interactions
Curated in InnateDB. Organism: Mus musculus.

Eed interacts with Atp5l (physical association). coimmunoprecipitation, stem cell, embryo, PMID 24457600; affinity chromatography technology, PMID 24457600